hydroxymaprotilin
Homo sapiens, Comparative Toxicogenomics Database, MeSH C027299

Hydroxymaprotilin results in increased secretion of protein:
- GH1 (PMID 8364347)
